Pathway: Efferocytosis - Homo sapiens (human)
KEGG pathway hsa04148
Organism: Homo sapiens (human) (Eukaryotes > Animals > Mammals > Primates)
Class: Cellular Processes > Transport and catabolism

Interactions and regulation:
CASP3 activates XKR4 group (XKR4, XKR6, XKR7, XKR9, XKR8).
CASP3 inhibits ATP8A1 group (ATP8A1, ATP11B, ATP11A, ATP11C, ATP8A2).
XKR4 group binds BSG.
XKR4 group changes state to Phosphatidylserine.
Phosphatidylserine binds MFGE8, GAS6, PROS1, ADGRB1, HAVCR1/HAVCR2/TIMD4, AGER and STAB1/STAB2.
MFGE8 binds ITGAV.
ITGAV binds ITGB3/ITGB5.
ITGB3/ITGB5 binds PTK2.
PTK2 phosphorylates BCAR1.
BCAR1 binds CRK/CRKL.
CRK/CRKL activates DOCK1 by binding.
DOCK1 activates RAC1.
RAC1 activates ABCA1.
GAS6 binds MERTK, AXL and TYRO3.
MERTK indirectly activates MAPK1/MAPK3.
MAPK1/MAPK3 indirectly induces expression of PTGS2 and ATP2A1/ATP2A2/ATP2A3.
PTGS2 indirectly activates Prostaglandin E2.
Prostaglandin E2 activates PTGER2/PTGER4.
PTGER2/PTGER4 indirectly activates CREB1.
CREB1 induces expression of TGFB1.
ATP2A1/ATP2A2/ATP2A3 indirectly inhibits CAMK2A group (CAMK2A, CAMK2B, CAMK2D, CAMK2G).
CAMK2A group phosphorylates MAPK14 group (MAPK14, MAPK11, MAPK13, MAPK12).
MAPK14 group phosphorylates MAPKAPK2.
MAPKAPK2 changes state to ALOX5 (phosphorylation).
AXL binds ELMO1.
ELMO1 binds DOCK1.
TYRO3 binds ELMO1.
PROS1 binds MERTK and TYRO3.
ADGRB1 binds ELMO1.
HAVCR1/HAVCR2/TIMD4 activates RAC1.
AGER binds RAC1.
STAB1/STAB2 binds GULP1.
GULP1 activates RAC1.
ATP8A1 group binds CDC50B/CDC50A.
ATP8A1 group changes state to Phosphatidylserine.
ATP binds P2RY2/P2RY6/P2RY12.
UTP binds P2RY2/P2RY6/P2RY12.
Sphingosine 1-phosphate binds S1PR1.
S1PR1 activates NFATC1 group (NFATC1, NFATC2, NFATC3, NFATC4).
NFATC1 group induces expression of HIF1A/ARNT.
HIF1A/ARNT induces expression of EPO.
EPO binds EPOR.
EPOR activates JAK2.
JAK2 phosphorylates MAPK1/MAPK3.
MAPK1/MAPK3 activates CEBPB.
CEBPB induces expression of PPARG.
PPARG binds RXRA.
PPARG induces expression of MERTK, GAS6, MFGE8 and CD36.
CX3CL1 binds CX3CR1.
CX3CR1 indirectly induces expression of MERTK.
THBS1 binds CD36.
CD36 indirectly activates MAP2K1/MAP2K2.
MAP2K1/MAP2K2 phosphorylates MAPK1/MAPK3.
ANO4 group (ANO4, ANO6, ANO5, ANO9, ANO7, ANO3) changes state to Phosphatidylserine.
CALR binds LRP1 and C1QA/C1QB/C1QC.
C1QA/C1QB/C1QC binds LRP1 and SCARF1.
LRP1 binds GULP1.
SCARF1 binds GULP1.
CD47 binds SIRPB1/SIRPA/SIRPG.
SIRPB1/SIRPA/SIRPG activates PTPN6, PTPN11, SIGLEC10 and PECAM1.
SIGLEC10 activates PTPN6 and PTPN11.
PECAM1 activates PTPN6.
CD24 binds SIGLEC10.
PECAM1 binds PECAM1.
ADAM10/ADAM17/ADAM9 inhibits MERTK.
MEGF11/MEGF10 binds C1QA/C1QB/C1QC and GULP1.
RAB5A/RAB5B/RAB5C binds VPS8 group (VPS8, VPS11, VPS18, VPS16, VPS33A, TGFBRAP1).
NAD+ activates SIRT1.
SIRT1 activates PBX1.
PBX1 induces expression of IL10.
L-Methionine activates S-Adenosyl-L-methionine.
S-Adenosyl-L-methionine activates DNMT3A.
DNMT3A indirectly inhibits DUSP2 group (DUSP2, DUSP4, DUSP5, DUSP7, DUSP8, DUSP16).
DUSP2 group inhibits MAPK1/MAPK3.
SLC66A1 changes state to L-Arginine.
VPS39 group (VPS39, VPS41, VPS11, VPS18, VPS16, VPS33A) binds RAB7B/RAB7A.
LIPA activates NR1H3/NR1H2 and PPARD/PPARG.
NR1H3/NR1H2 induces expression of ALOX15, ABCA1 and TGFB1.
PLA2G15 activates PPARD/PPARG.

Genes:
CD24 (100133941): CD24 molecule [K06469]
NR1H3 (10062): nuclear receptor subfamily 1 group H member 3 [K08536]
ADAM10 (102): ADAM metallopeptidase domain 10 [K06704; EC 3.4.24.81]
SIRPB1 (10326): signal regulatory protein beta 1 [K06551]
ATP8A1 (10396): ATPase phospholipid transporting 8A1 [K14802; EC 7.6.2.1]
MERTK (10461): MER proto-oncogene, tyrosine kinase [K05117; EC 2.7.10.1]
CEBPB (1051): CCAAT enhancer binding protein beta [K10048]
XKR4 (114786): XK related 4 [K26811]
ANO4 (121601): anoctamin 4 [K19499]
CPT1C (126129): carnitine palmitoyltransferase 1C [K08765, K19524; EC 2.3.1.21, 2.3.1.21]
CPT1A (1374): carnitine palmitoyltransferase 1A [K08765; EC 2.3.1.21]
CPT1B (1375): carnitine palmitoyltransferase 1B [K08765, K19523; EC 2.3.1.21, 2.3.1.21]
CREB1 (1385): cAMP responsive element binding protein 1 [K05870]
CRK (1398): CRK proto-oncogene, adaptor protein [K04438]
CRKL (1399): CRK like proto-oncogene, adaptor protein [K04438]
SIRPA (140885): signal regulatory protein alpha [K06551]
MAPK14 (1432): mitogen-activated protein kinase 14 [K04441; EC 2.7.11.24]
CX3CR1 (1524): C-X3-C motif chemokine receptor 1 [K04192]
CDC50B (161291): transmembrane protein 30B [K26935]
AGER (177): advanced glycosylation end-product specific receptor [K19722]
DNMT3A (1788): DNA methyltransferase 3 alpha [K17398; EC 2.1.1.37]
DNMT3B (1789): DNA methyltransferase 3 beta [K00558, K17399; EC 2.1.1.37, 2.1.1.37]
DOCK1 (1793): dedicator of cytokinesis 1 [K13708]
DUSP2 (1844): dual specificity phosphatase 2 [K04459; EC 3.1.3.16, 3.1.3.48]
DUSP4 (1846): dual specificity phosphatase 4 [K04459; EC 3.1.3.16, 3.1.3.48]
DUSP5 (1847): dual specificity phosphatase 5 [K04459; EC 3.1.3.16, 3.1.3.48]
DUSP7 (1849): dual specificity phosphatase 7 [K04459; EC 3.1.3.16, 3.1.3.48]
DUSP8 (1850): dual specificity phosphatase 8 [K04459; EC 3.1.3.16, 3.1.3.48]
ABCA1 (19): ATP binding cassette subfamily A member 1 [K05641]
S1PR1 (1901): sphingosine-1-phosphate receptor 1 [K04288]
ANO6 (196527): anoctamin 6 [K19500]
ANO5 (203859): anoctamin 5 [K19480]
EPO (2056): erythropoietin [K05437]
EPOR (2057): erythropoietin receptor [K05079]
STAB1 (23166): stabilin 1 [K19020]
ATP11B (23200): ATPase phospholipid transporting 11B (putative) [K26934; EC 7.6.2.1]
ATP11A (23250): ATPase phospholipid transporting 11A [K26934; EC 7.6.2.1]
VPS39 (23339): VPS39 subunit of HOPS complex [K20183]
VPS8 (23355): VPS8 subunit of CORVET complex [K20178]
SIRT1 (23411): sirtuin 1 [K11411; EC 2.3.1.286]
PLA2G15 (23659): phospholipase A2 group XV [K06129; EC 3.1.1.5]
ALOX5 (240): arachidonate 5-lipoxygenase [K00461; EC 1.13.11.34]
PANX1 (24145): pannexin 1 [K03443]
ALOX15 (246): arachidonate 15-lipoxygenase [K00460; EC 1.13.11.33]
GAS6 (2621): growth arrest specific 6 [K05464]
HAVCR1 (26762): hepatitis A virus cellular receptor 1 [K20413]
VPS41 (27072): VPS41 subunit of HOPS complex [K20184]
XKR6 (286046): XK related 6 [K26811]
ATP11C (286410): ATPase phospholipid transporting 11C (ATP11C blood group) [K26934; EC 7.6.2.1]
GPR132 (29933): G protein-coupled receptor 132 [K08426]
HIF1A (3091): hypoxia inducible factor 1 subunit alpha [K08268]
RAB7B (338382): RAB7B, member RAS oncogene family [K07898]
ANO9 (338440): anoctamin 9 [K19503]
XKR7 (343702): XK related 7 [K26811]
IL10 (3586): interleukin 10 [K05443]
ITGAV (3685): integrin subunit alpha V [K06487]
ITGB3 (3690): integrin subunit beta 3 [K06493]
ITGB5 (3693): integrin subunit beta 5 [K06588]
JAK2 (3717): Janus kinase 2 [K04447; EC 2.7.10.2]
ARG1 (383): arginase 1 [K01476; EC 3.5.3.1]
ARG2 (384): arginase 2 [K01476; EC 3.5.3.1]
XKR9 (389668): XK related 9 [K26814]
LIPA (3988): lipase A, lysosomal acid type [K01052; EC 3.1.1.13]
LRP1 (4035): LDL receptor related protein 1 [K04550]
ARNT (405): aryl hydrocarbon receptor nuclear translocator [K09097]
MFGE8 (4240): milk fat globule EGF and factor V/VIII domain containing [K17253]
NFATC1 (4772): nuclear factor of activated T cells 1 [K04446]
NFATC2 (4773): nuclear factor of activated T cells 2 [K04446, K17332]
NFATC3 (4775): nuclear factor of activated T cells 3 [K04446, K17333]
NFATC4 (4776): nuclear factor of activated T cells 4 [K04446, K17334]
ATP2A1 (487): ATPase sarcoplasmic/endoplasmic reticulum Ca2+ transporting 1 [K05853; EC 7.2.2.10]
ATP2A2 (488): ATPase sarcoplasmic/endoplasmic reticulum Ca2+ transporting 2 [K05853; EC 7.2.2.10]
ATP2A3 (489): ATPase sarcoplasmic/endoplasmic reticulum Ca2+ transporting 3 [K05853; EC 7.2.2.10]
ODC1 (4953): ornithine decarboxylase 1 [K01581; EC 4.1.1.17]
P2RY2 (5029): purinergic receptor P2Y2 [K04269]
P2RY6 (5031): pyrimidinergic receptor P2Y6 [K04272]
ANO7 (50636): anoctamin 7 [K19501]
PBX1 (5087): PBX homeobox 1 [K09355]
GULP1 (51454): GULP PTB domain containing engulfment adaptor 1 [K23285]
RAB14 (51552): RAB14, member RAS oncogene family [K07881]
PECAM1 (5175): platelet and endothelial cell adhesion molecule 1 [K06471]
ATP8A2 (51761): ATPase phospholipid transporting 8A2 [K14802; EC 7.6.2.1]
PPARD (5467): peroxisome proliferator activated receptor delta [K04504]
PPARG (5468): peroxisome proliferator activated receptor gamma [K08530]
SLC66A1 (54896): solute carrier family 66 member 1 [K23678]
XKR8 (55113): XK related 8 [K26813]
SIRPG (55423): signal regulatory protein gamma [K06551]
STAB2 (55576): stabilin 2 [K19013]
CDC50A (55754): transmembrane protein 30A [K26935]
AXL (558): AXL receptor tyrosine kinase [K05115; EC 2.7.10.1]
VPS11 (55823): VPS11 core subunit of CORVET and HOPS complexes [K20179]
MAPK1 (5594): mitogen-activated protein kinase 1 [K04371; EC 2.7.11.24]
MAPK3 (5595): mitogen-activated protein kinase 3 [K04371; EC 2.7.11.24]
MAPK11 (5600): mitogen-activated protein kinase 11 [K04441; EC 2.7.11.24]
MAPK13 (5603): mitogen-activated protein kinase 13 [K04441; EC 2.7.11.24]
MAP2K1 (5604): mitogen-activated protein kinase kinase 1 [K04368; EC 2.7.12.2]
MAP2K2 (5605): mitogen-activated protein kinase kinase 2 [K04369; EC 2.7.12.2]
PROS1 (5627): protein S [K03908]
SPHK2 (56848): sphingosine kinase 2 [K04718; EC 2.7.1.91]
PTGER2 (5732): prostaglandin E receptor 2 [K04259]
PTGER4 (5734): prostaglandin E receptor 4 [K04261]
PTGS2 (5743): prostaglandin-endoperoxide synthase 2 [K11987; EC 1.14.99.1]
PTK2 (5747): protein tyrosine kinase 2 [K05725; EC 2.7.10.2]
ADGRB1 (575): adhesion G protein-coupled receptor B1 [K04596]
VPS18 (57617): VPS18 core subunit of CORVET and HOPS complexes [K20181]
PTPN6 (5777): protein tyrosine phosphatase non-receptor type 6 [K05697; EC 3.1.3.48]
PTPN11 (5781): protein tyrosine phosphatase non-receptor type 11 [K07293; EC 3.1.3.48]
RAB5A (5868): RAB5A, member RAS oncogene family [K07887]
RAB5B (5869): RAB5B, member RAS oncogene family [K07888]
RAB5C (5878): RAB5C, member RAS oncogene family [K07889]
RAC1 (5879): Rac family small GTPase 1 [K04392]
RXRA (6256): retinoid X receptor alpha [K08524]
MAPK12 (6300): mitogen-activated protein kinase 12 [K04441; EC 2.7.11.24]
CX3CL1 (6376): C-X3-C motif chemokine ligand 1 [K05508]
ANO3 (63982): anoctamin 3 [K19498]
RAB17 (64284): RAB17, member RAS oncogene family [K07909]
SGK1 (6446): serum/glucocorticoid regulated kinase 1 [K13302; EC 2.7.11.1]
VPS16 (64601): VPS16 core subunit of CORVET and HOPS complexes [K20180]
P2RY12 (64805): purinergic receptor P2Y12 [K04298]
VPS33A (65082): VPS33A core subunit of CORVET and HOPS complexes [K20182]
SLC2A1 (6513): solute carrier family 2 member 1 [K07299]
SLC16A1 (6566): solute carrier family 16 member 1 [K08179]
BSG (682): basigin (Ok blood group) [K06535]
ADAM17 (6868): ADAM metallopeptidase domain 17 [K06059; EC 3.4.24.86]
TGFB1 (7040): transforming growth factor beta 1 [K13375]
THBS1 (7057): thrombospondin 1 [K16857]
C1QA (712): complement C1q A chain [K03986]
C1QB (713): complement C1q B chain [K03987]
C1QC (714): complement C1q C chain [K03988]
TYRO3 (7301): TYRO3 protein tyrosine kinase [K05116; EC 2.7.10.1]
NR1H2 (7376): nuclear receptor subfamily 1 group H member 2 [K08535]
UQCRFS1 (7386): ubiquinol-cytochrome c reductase, Rieske iron-sulfur polypeptide 1 [K00411; EC 7.1.1.8]
RAB7A (7879): RAB7A, member RAS oncogene family [K07897; EC 3.6.5.2]
DUSP16 (80824): dual specificity phosphatase 16 [K04459; EC 3.1.3.16, 3.1.3.48]
CALR (811): calreticulin [K08057]
CAMK2A (815): calcium/calmodulin dependent protein kinase II alpha [K04515; EC 2.7.11.17]
CAMK2B (816): calcium/calmodulin dependent protein kinase II beta [K04515; EC 2.7.11.17]
CAMK2D (817): calcium/calmodulin dependent protein kinase II delta [K04515; EC 2.7.11.17]
CAMK2G (818): calcium/calmodulin dependent protein kinase II gamma [K04515; EC 2.7.11.17]
CASP1 (834): caspase 1 [K01370; EC 3.4.22.36]
CASP3 (836): caspase 3 [K02187; EC 3.4.22.56]
PLA2G6 (8398): phospholipase A2 group VI [K16343; EC 3.1.1.4]
CASP7 (840): caspase 7 [K04397; EC 3.4.22.60]
MEGF11 (84465): multiple EGF like domains 11 [K24068]
MEGF10 (84466): multiple EGF like domains 10 [K24068]
HAVCR2 (84868): hepatitis A virus cellular receptor 2 [K20414]
SCARF1 (8578): scavenger receptor class F member 1 [K24318]
ADAM9 (8754): ADAM metallopeptidase domain 9 [K06834; EC 3.4.24.-]
SPHK1 (8877): sphingosine kinase 1 [K04718; EC 2.7.1.91]
SIGLEC10 (89790): sialic acid binding Ig like lectin 10 [K06749]
CH25H (9023): cholesterol 25-hydroxylase [K10223; EC 1.14.99.38]
TIMD4 (91937): T cell immunoglobulin and mucin domain containing 4 [K26936]
MAPKAPK2 (9261): MAPK activated protein kinase 2 [K04443; EC 2.7.11.1]
TGFBRAP1 (9392): transforming growth factor beta receptor associated protein 1 [K20177]
CD36 (948): CD36 molecule (CD36 blood group) [K06259]
BCAR1 (9564): BCAR1 scaffold protein, Cas family member [K05726]
CD47 (961): CD47 molecule [K06266]
ELMO1 (9844): engulfment and cell motility 1 [K12366]

Compounds on the reference map, across all species:
ATP; NAD+; S-Adenosyl-L-methionine; D-Glucose; L-Arginine; L-Methionine; UTP; L-Ornithine; Putrescine; Fatty acid; (S)-Lactate; Cholesterol; Prostaglandin E2; Cholesterol ester; Phosphatidylserine; 1-Acyl-sn-glycero-3-phosphocholine; Sphingosine 1-phosphate; Lipoxin A4; 25-Hydroxycholesterol; Cholest-5-ene-3beta,26-diol; Resolvin D1

Network elements:
Find-me signal (nucleotide) (N01747): CASP3,CASP7 -> PANX1 -- (ATP,UTP,ADP,UDP) -> P2Y
Find-me signal (LPC) (N01748): CASP3 -> PLA2G6 -> LPC(inner) -- ABCA1 -> LPC(outer) -> GPR132
Find-me signal (CX3CL1) (N01749): CASP3,ADAM10,ADAM17 -> CXCL1 -> CX3CR1 => MEGF8
Find-me signal (S1P) (N01750): Caspase -> SPHK -> S1P -- S1PR1 -> NFAT => HIF1 => EPO
Macrophage EPO signaling (N01751): EPO -> EPOR -> JAK2 -> ERK -> CEBPB => PPARG+RXR => MERTK,GAS6,MFGE8,CD36
Exposure of phosphatidylserine to the outer leaflet (N01753): PtdSer(inner) -- scramblase -> PtdSer(outer)
Activation of XKR8 (N01754): CASP3 -> XKR8 == BSG,NPTN
Activation of CRK-DOCK-Rac1 pathway (N01761): PtdSer(outer) -> MFGE8 -> (ITGAV+ITGB3,ITGB5) -> FAK -> (CAS+CRK) -> (DOCK1+ELMO1) -> RAC1
MERTK-mediated recognition and engulfment (N01762): PtdSer(outer) -> (GAS6,PROS1,TIM4) -> MERTK -> FAK
MEGF10-mediated recognition and engulfment (N01763): PtdSer(outer) -> (C1QA,C1QB,C1QC) -> MEGF10 -> GULP1 -> RAC1
Calreticulin-LRP1 mediated recognition and engulfment (N01764): CALR -> LRP1,(C1QA,C1QB,C1QC) -> GULP1
Induction of the PTGS2 (N01772): THBS1 -> CD36 -> MEK -> ERK => PTGS2
PTGS2-PGE2-TGFB1 pathway (N01773): PTGS2 -> PGE2 -> EP2,EP4 -> CREB1+DNMT3A => TGFB1
ERK-DUSP4 negative feedback pathway (N01774): SAM -- DNMT3A -| DUSP4 -| ERK
Inactivation of CaMKII by inducing SERCA2 (N01775): MERTK -> ERK => SERCA2 -| CAMK2
CaMK2-p38-MK2-ALOX5 pathway (N01776): CAMK2 -> p38 -> MK2 -- ALOX5(cyto) -> ALOX5(nuclear)
Efferocytosis-induced NAD production (N01777): FA(cyto) -- CPT1 -> FA(mt) -> RISP+NADH -> NAD
Production of IL10 via the Sirtuin1 signaling cascade (N01778): NAD -> SIRT1 -> PBX1 => IL10
Continual efferocytosis enhanced by the AC-derived arginine and ornithine (N01779): Arg(lyso)+PQLC2 -> Arg(cyto) -- ARG1 -> Orn -- ODC1 -> Put -> RAC1
Hydrolyzing AC-derived cholesterol esters in the lysosome (N01780): CE -- LIPA -> Cholesterol+FA
Activation of LXRs by oxysterols (N01781): Cholesterol -- CH25H -> 25HC -> LXR => TGFB1,ABCA1,ALOX15,MERTK
Glucose uptake and lactate release induced by efferocytosis (N01784): SGK1 -> SLC2A1 -- Glc(outer) -> Glc(inner) >> Lactate(inner) -- SLC16A1 -> Lactate(outer)
Don't eat me signal (CD47) (N01785): CD47 -> SIRPA -> SHP1,SHP2
Don't eat me signal (CD24) (N01786): CD24 -> SIGLEC10 -> SHP1,SHP2

Drugs:
Etrasimod (USAN); Etrasimod arginine (USAN); Mocravimod (USAN/INN); Mocravimod hydrochloride (USAN); Verzistobart (USAN/INN); Vociprotafib (USAN/INN); Maplirpacept (USAN/INN); Migoprotafib (USAN/INN); Tamuzimod (USAN/INN)

Related pathways:
Glycolysis / Gluconeogenesis; Autophagy - animal; Phagosome

References:
Doran AC et al. Efferocytosis in health and disease. Nat Rev Immunol 20:254-267 (2020) doi:10.1038/s41577-019-0240-6
Zhang J et al. Mechanisms of efferocytosis in determining inflammation resolution: Therapeutic potential and the association with cardiovascular disease. Br J Pharmacol 179:5151-5171 (2022) doi:10.1111/bph.15939
Kawano M and Nagata S. Efferocytosis and autoimmune disease. Int Immunol 30:551-558 (2018) doi:10.1093/intimm/dxy055
Mehrotra P and Ravichandran KS. Drugging the efferocytosis process: concepts and opportunities. Nat Rev Drug Discov 21:601-620 (2022) doi:10.1038/s41573-022-00470-y
Park SY and Kim IS. Engulfment signals and the phagocytic machinery for apoptotic cell clearance. Exp Mol Med 49:e331 (2017) doi:10.1038/emm.2017.52
Kojima Y et al. The Role of Efferocytosis in Atherosclerosis. Circulation 135:476-489 (2017) doi:10.1161/CIRCULATIONAHA.116.025684
